ANK3
Organism: Homo sapiens

Complexes listed under this subunit:
1. ANK3 x2 [PDB; PDB:4o6x]
2. RhBG-kAE1-ankyrin-G complex: SLC4A1, ANK3, RHBG [CORUM; PMID 25616663]